Pathway: LPS lipid A biosynthesis
Organism: Pasteurella multocida (strain Pm70)

Class: Bacterial outer membrane biogenesis

Member: Bifunctional protein GlmU, gene glmU (PM1806), UniProt Q9CK29, EC 2.7.7.23, 2.3.1.157
  alpha-D-glucosamine 1-phosphate + acetyl-CoA = N-acetyl-alpha-D-glucosamine 1-phosphate + CoA + H(+) [RHEA:13725]
  N-acetyl-alpha-D-glucosamine 1-phosphate + UTP + H(+) = UDP-N-acetyl-alpha-D-glucosamine + diphosphate [RHEA:13509]
  Cofactors: Mg(2+)
  Location: Cytoplasm
  Evidence for the pathway: by sequence model
Member: Lipid-A-disaccharide synthase, gene lpxB (PM1997), UniProt Q9CJK7, EC 2.4.1.182
  a lipid X + a UDP-2-N,3-O-bis[(3R)-3-hydroxyacyl]-alpha-D-glucosamine = a lipid A disaccharide + UDP + H(+) [RHEA:67828]
  Function: Condensation of UDP-2,3-diacylglucosamine and 2,3-diacylglucosamine-1-phosphate to form lipid A disaccharide, a precursor of lipid A, a phosphorylated glycolipid that anchors the lipopolysaccharide to the outer membrane of the cell.
Member: UDP-3-O-acylglucosamine N-acyltransferase, gene lpxD (PM1994), UniProt Q9CJL0, EC 2.3.1.191
  a UDP-3-O-[(3R)-3-hydroxyacyl]-alpha-D-glucosamine + a (3R)-hydroxyacyl-[ACP] = a UDP-2-N,3-O-bis[(3R)-3-hydroxyacyl]-alpha-D-glucosamine + holo-[ACP] + H(+) [RHEA:53836]
  Evidence for the pathway: by sequence model
